Arf1 pathway
Signed pathway graph from NCI-PID. Organism: Homo sapiens.
Genes (13): ARF1, ARFGAP1, ARFIP2, ARHGAP10, ARHGAP4, ASAP1, CD4, CYTH2, GBF1, GGA3, GOSR2, PIP5K1A, PLD2

ARFIP2 inhibits (-) PLD2
ARF1/GDP is a complex of coatomer protein complex/ARF1/GTP/ER cargo protein
ARF1/GDP activates or gives rise to (+) ARF1/GDP; ARF1/GTP
ER cargo protein is released or formed from coatomer protein complex/ARF1/GTP/ER cargo protein
Phosphatidylcholine activates or gives rise to (+) Choline; Phosphatidic acid
Arp2/3 activates or gives rise to (+) Arp2/3 Overexpression on golgi
BIG1/2 activates or gives rise to (+) ARF1/GTP
CYTH2 activates or gives rise to (+) ARF1/GTP
CYTOHESIN 1/4 activates or gives rise to (+) ARF1/GTP
KDEL Receptor/Ligand is a complex of Ligand, KDEL Receptor
PAP activates or gives rise to (+) DAG
PI-4-P activates or gives rise to (+) PI-4-5-P2
PIP3 activates or gives rise to (+) GIT 1-2
CD4/HIV Nef/AP2/vacuolar proton-transporting V-type ATPase complex is a complex of vacuolar proton-transporting V-type ATPase complex, AP2, HIV Nef, CD4
ARF1/GTP activates or gives rise to (+) PIP5K1A; Rac/GDP; Rac/GTP; ARF1/GTP/Arfaptin 2; PLD2; ARF1/GTP
ARF1/GTP/ARHGAP10 is a complex of ARF1/GTP, ARHGAP10
ARF1/GTP/ARHGAP10 activates or gives rise to (+) Arp2/3 Overexpression on golgi
ARF1/GTP/ARHGAP10 promotes (+) actin filament polymerization (process)
ARF1/GTP/GGA3 is a complex of GGA3, ARF1/GTP
ARFGAP1 activates or gives rise to (+) ARFGAP1
KDEL Receptor/Ligand/ARF-GAP1 is a complex of ARFGAP1, KDEL Receptor/Ligand
ARF1/GTP/GGA3/ARF-GAP1 is a complex of ARFGAP1, ARF1/GTP/GGA3
PI-4-5-P2 activates or gives rise to (+) ASAP1; PLD2; ARF1/GTP
PLD2 activates or gives rise to (+) Phosphatidic acid
Phosphatidic acid activates or gives rise to (+) ASAP1; DAG; PIP5K1A
PIP5K1A activates or gives rise to (+) PI-4-5-P2
DAG activates or gives rise to (+) ARFGAP1
coatomer protein complex is a complex of ARF1/GTP/GGA3/ARF-GAP1, KDEL Receptor/Ligand/ARF-GAP1, ASAP1, GIT 1-2, ARFGAP1, coatomer protein complex/ARF1/GTP/ER cargo protein
ARF1/GDP/Membrin is a complex of ARF1/GTP, GOSR2, ARF1/GDP
ARF1/GTP/Membrin is a complex of ARF1/GTP, GOSR2, ARF1/GDP
ARF1/GTP/coatomer protein complex is a complex of ATP, PI-4-5-P2, Phosphatic acid, ARF1/GTP, coatomer protein complex, ARF1/GTP/Membrin/GBF1/p115
CD4/HIV Nef/AP2/vacuolar proton-transporting V-type ATPase complex/Coatomer protein complex/ARF1/GTP is a complex of ARF1/GTP/coatomer protein complex, CD4/HIV Nef/AP2/vacuolar proton-transporting V-type ATPase complex
CD4/HIV Nef/AP2/vacuolar proton-transporting V-type ATPase complex/Coatomer protein complex/ARF1/GTP promotes (+) degradation (process)
coatomer protein complex/ARF1/GTP/ARF-GAP1 is a complex of ARFGAP1, ARF1/GTP/coatomer protein complex
coatomer protein complex/ARF1/GTP/ARF-GAP1/ER cargo protein is a complex of ARF-GAP1/v-SNARE, coatomer protein complex/ARF1/GTP/ARF-GAP1, ER cargo protein
GBF1 is released or formed from coatomer protein complex, ARF1/GTP/Membrin/GBF1/p115
ARF1/GTP/Membrin/GBF1/p115 is a complex of ARF1/GTP/Membrin, Brefeldin A, p115, GBF1, ARF1/GDP/Membrin
GOSR2 is released or formed from coatomer protein complex, ARF1/GTP/Membrin/GBF1/p115
p115 is released or formed from coatomer protein complex, ARF1/GTP/Membrin/GBF1/p115
ARF1/GDP/Membrin/GBF1/p115/Brefeldin A is a complex of ARF1/GTP/Membrin, Brefeldin A, p115, GBF1, ARF1/GDP/Membrin
Arfaptin 2/Rac/GDP is a complex of Rac/GDP, Rac/GTP, ARFIP2
Arfaptin 2/Rac/GDP activates or gives rise to (+) Rac/GDP; Rac/GTP; ARF1/GTP/Arfaptin 2
Rac/GTP promotes (+) actin filament polymerization (process)
Arfaptin 2/Rac/GTP is a complex of Rac/GDP, Rac/GTP, ARFIP2
Arfaptin 2/Rac/GTP activates or gives rise to (+) Rac/GDP; Rac/GTP; ARF1/GTP/Arfaptin 2